Ortholog: proline/betaine transport protein TphA
KEGG ortholog K12226
Symbol: tphA

Functional classification
  KEGG Orthology (KO) > Brite Hierarchies > Protein families: signaling and cellular processes > Secretion system
  Secretion system > Type IV secretion system > Icm/Dot secretion system protein

Cross-references
  TC: 3.A.7.9.1
